Nintedanib (USAN/INN)
KEGG drug D10481
Also called: Ofev (TN)

Properties
* Formula: C31H33N5O4
* Exact mass: 539.2533
* Mol weight: 539.62

Efficacy
* Antifibrosis, Tyrosine kinase inhibitor

Targets
* VEGFR1 (FLT1)
* VEGFR2 (KDR)
* VEGFR3 (FLT4)
* PDGFR
* FGFR1 (CD331)
* FGFR2 (CD332)
* FGFR3 (CD333)

Pathways of the targets
* MAPK signaling pathway (hsa04010)
* VEGF signaling pathway (hsa04370)
* Pathways in cancer (hsa05200)

Metabolism
* Enzyme: UGT
* Transporter: ABCB1

Class
* Antineoplastic
* DG01918  Tyrosine kinase inhibitor
* Metabolizing enzyme substrate
* DG02924  UGT substrate
* Transporter substrate
* DG01665  ABCB1 substrate

Classification
* Anatomical Therapeutic Chemical (ATC) classification > L ANTINEOPLASTIC AND IMMUNOMODULATING AGENTS > L01 ANTINEOPLASTIC AGENTS > L01E PROTEIN KINASE INHIBITORS > L01EX Other protein kinase inhibitors > L01EX09 Nintedanib
* Drug groups > Antineoplastic > DG01918  Tyrosine kinase inhibitor > DG01374  Nintedanib
* Drug groups > Metabolizing enzyme substrate > DG02924  UGT substrate > DG01374  Nintedanib
* Drug groups > Transporter substrate > DG01665  ABCB1 substrate > DG01374  Nintedanib
* Target-based classification of drugs > Protein kinases > Receptor tyrosine kinases (RTK) > PDGFR family > PDGFR
* Target-based classification of drugs > Protein kinases > Receptor tyrosine kinases (RTK) > FGFR family > FGFR1 (CD331)
* Target-based classification of drugs > Protein kinases > Receptor tyrosine kinases (RTK) > FGFR family > FGFR2 (CD332)
* Target-based classification of drugs > Protein kinases > Receptor tyrosine kinases (RTK) > FGFR family > FGFR3 (CD333)
* Target-based classification of drugs > Protein kinases > Receptor tyrosine kinases (RTK) > VEGFR family > VEGFR1 (FLT1)
* Target-based classification of drugs > Protein kinases > Receptor tyrosine kinases (RTK) > VEGFR family > VEGFR2 (KDR)
* Target-based classification of drugs > Protein kinases > Receptor tyrosine kinases (RTK) > VEGFR family > VEGFR3 (FLT4)
* New drug approvals in Europe [br08329.html] > European public assessment reports (EPAR) authorised medicine
* New drug approvals in the USA, Europe and Japan [br08328.html] > Approval dates by FDA, EMA and PMDA
* Drug metabolizing enzymes and transporters [br08309.html] > Drug metabolizing enzymes
* Drug metabolizing enzymes and transporters [br08309.html] > Drug transporters

Comment
* ATC code: L01EX09
* Chemical structure group: DG01374
* Product (DG01374): D10396<JP/US>

Cross-references
* CAS: 656247-17-5
* PubChem: 172232574
* PDB-CCD: XIN[PDBj]
